Target processes regulated by Cullin3 in response to salt stress based on the proteomic analysis
Unraveling the role of Cullin3 of E3 ubiquitin ligase in salt stress tolerance via proteomics. Bagus Herwibawa, et al. BMC Plant Biol. 2026;26(NA). PMC12837072, F8

Target processes regulated by Cullin3 in response to salt stress based on the proteomic analysis. Under salt stress, Cullin3 potentially regulates multiple metabolic pathways including up-regulated glutathione metabolism and carbon metabolism (red triangle) and down-regulated photosynthesis and translation (green triangle), as suggested by the over-representation analysis of the significant salt-responsive differentially expressed proteins (DEPs). The pathways are shown together with their respective modulated proteins

Possible Homo sapiens genes, matched automatically to the figure's text: RBX1, RPL4, RPL9, RPL27, GPX7, PER1
